alpha1-Adrenergic receptor antagonist
KEGG drug group DG01457
Also called: Prazosin derivative

Class:
Cardiovascular agent
DG01466  Adrenergic receptor antagonist
DG01465  alpha-Adrenergic receptor antagonist

Members:
Prazosin
D08411  Prazosin (INN)
D00609  Prazosin hydrochloride (JP18/USP)  <JP/US>
Indoramin
D04531  Indoramin (USAN/INN)
D04532  Indoramin hydrochloride (USAN)
Trimazosin
D08212  Trimazosin (INN)
D06234  Trimazosin hydrochloride (USAN)
Doxazosin
D07874  Doxazosin (INN)
D00608  Doxazosin mesylate (USP); Doxazosin mesilate (JP18)  <JP/US>
Urapidil
D01333  Urapidil (JP18/INN)  <JP>
D08662  Urapidil hydrochloride
Ketanserin
D02363  Ketanserin (USAN/INN)
D08099  Ketanserin tartrate
Nicergoline
D01290  Nicergoline (JP18/USAN/INN)  <JP>
D08271  Nicergoline tartrate
Moxisylyte
D08239  Moxisylyte (INN)
D01571  Moxisylyte hydrochloride (JAN)
Ifenprodil
D08064  Ifenprodil (INN)
D01445  Ifenprodil tartrate (JP18)  <JP>
Alfuzosin
D07124  Alfuzosin (INN)
D01692  Alfuzosin hydrochloride (JAN/USAN)  <US>
Tamsulosin
D08560  Tamsulosin (INN)
D01024  Tamsulosin hydrochloride (JP18/USP)  <JP/US>
Terazosin
D08569  Terazosin (INN)
D00610  Terazosin hydrochloride (USP); Terazosin hydrochloride hydrate (JAN)  <JP/US>
D11585  Terazosin hydrochloride anhydrous  <US>
D01965  Silodosin (JP18/INN)  <JP/US>
Olanzapine
D00454  Olanzapine (JAN/USP/INN)  <JP/US>
D06623  Olanzapine pamoate (USAN)  <US>
Bunazosin
D07550  Bunazosin (INN)
D01887  Bunazosin hydrochloride (JP18)  <JP>
D01674  Naftopidil (JP18/INN)  <JP>
D04184  Fiduxosin hydrochloride (USAN)
D05395  Pelanserin hydrochloride (USAN)
